LIF
Organism: Homo sapiens
Identifier: P15018
Protein name: Leukemia inhibitory factor

Regulation collected from pathway and interaction resources:
- TP53 (Cellular tumor antigen p53) activates LIF [SPIKE, Wang; PMID 18431400]
- Signalling regulators without a cited paper, each activates LIF: EDN1, FOSL2, IL6, JUN, OSM, PTPA, STAP2, VIP [Wang]
- Signalling regulators without a cited paper, each inhibits LIF: IGFBP7, OLIG2, PTPN11 [Wang]
- TP53 (Cellular tumor antigen p53) induces transcription of LIF [CytReg, DoRothEA-reviews, ExTRI, GEREDB, NTNU.Curated, PAZAR, ReMap, DoRothEA confidence A; PMID 15193492, 18046411, 19907922, 22032922, 18431400]
- ATF3 (Cyclic AMP-dependent transcription factor ATF-3) induces transcription of LIF [CytReg, ExTRI; PMID 21900211, 28577574]
- MYCN (N-myc proto-oncogene protein) represses transcription of LIF [ExTRI, GEREDB, NTNU.Curated; PMID 12153570, 19495417]
- AR (Androgen receptor) regulates transcription of LIF [HTRIdb; PMID 20610535]
- EGR2 (E3 SUMO-protein ligase EGR2) induces transcription of LIF [ARACNe-GTEx, CytReg, TRRUST, DoRothEA confidence D; PMID 24007274]
- FOSL2 (Fos-related antigen 2) induces transcription of LIF [NTNU.Curated; PMID 18548006]
- FOXP3 (Forkhead box protein P3) induces transcription of LIF [ExTRI, NTNU.Curated; PMID 17632414]
- JUN (Transcription factor Jun) induces transcription of LIF [ExTRI, NTNU.Curated; PMID 18548006]
- NFATC1 (Nuclear factor of activated T-cells, cytoplasmic 1) induces transcription of LIF [CytReg; PMID 20438729]
- PGR (Progesterone receptor) induces transcription of LIF [ExTRI, NTNU.Curated; PMID 9497103]
- STAT3 (Signal transducer and activator of transcription 3) induces transcription of LIF [ExTRI, NTNU.Curated; PMID 9298977]
- STAT5A (Signal transducer and activator of transcription 5A) induces transcription of LIF [ExTRI, NTNU.Curated; PMID 21901172]
- ZBTB46 (Zinc finger and BTB domain-containing protein 46) induces transcription of LIF [SIGNOR; PMID 30962287]
- hsa-miR-223-3p targets the mRNA of LIF [miRTarBase; PMID 22080513, 32765695]
- hsa-miR-1299 targets the mRNA of LIF [miRTarBase; PMID 35481460]
- hsa-miR-199a-5p targets the mRNA of LIF [miRTarBase; PMID 19011087]
- hsa-miR-346 targets the mRNA of LIF [miRTarBase, miRecords; PMID 19011087]
- hsa-miR-637 targets the mRNA of LIF [ncRDeathDB; PMID 21809363]
- Small molecules without a cited paper, each acts on LIF: 36314, 444795, 451668, 5743, 9444 [CancerDrugsDB]

Intercellular roles and location: ecm, extracellular, intracellular, ligand, secreted
SIGNOR pathways: LIF in PDAC; iCAF signaling in PDAC
SignaLink pathways: JAK/STAT